Mechanism of the inhibition by 8-Cl-ADO in B-lymphocytes
8-Cl-Adenosine Inhibits Proliferation and Causes Apoptosis in B-Lymphocytes via Protein Kinase A-Dependent and Independent Effects: Implications for Treatment of Carney Complex-Associated Tumors. Audrey J. Robinson-White, et al. J Clin Endocrinol Metab. 2009 Oct;94(10):4061-4069. PMC2758728, Figure 6

Mechanism of the inhibition by 8-Cl-ADO in B-lymphocytes. 1, 8-Cl-ADO is transported intracellularly by an es-type ENT protein and metabolized to ADOHcy to () induce apoptosis. 3), Extracellular 8-Cl-ADO alters the action of A1, A2a, and A2b adenosine receptors that () activate or inhibit PKA. 5), PKA is stimulated extracellularly at GPCRs by ISO or intracellularly at () adenyl cyclase by forskolin (Fsk). 7), Growth factors or cytokines activate GPCRs to stimulate the ERK1/2 cascade of the MAPK signaling pathway. 8) LPA stimulates GPCRs that interact with RTK that activate ERK1/2. 9) PKA interacts with c-Raf-1 or B-Raf of the ERK1/2 MAPK pathway to stimulate or inhibit cell proliferation. 10, 8-Cl-ADO alters the activity of PKA.
